Regulon: RhaR regulon
Species: Salmonella typhimurium LT2
Database: RegPrecise 3
Biological process: Rhamnose utilization
Effector: Rhamnose
Regulator family: AraC
Regulator locus tag: STM4049
Regulog: RhaR - Enterobacteriales
Regulator type: Transcription factor
Regulation mode: activator
Size: 2 genes in 1 operons
Method: comparative genomics reconstruction; positions are relative to the first gene's start codon

Regulated operons:
Operon rhaS-rhaR
  Site: TTCTTGAAAAAAAGACC-(17)-CGTCAAAAATTTAAGGT at -107 (score 10.2)
  rhaS (STM4048): L-rhamnose operon transcriptional activator RhaS, AraC family
  rhaR (STM4049): L-rhamnose operon transcriptional activator RhaR, AraC family
